Organism: Homo sapiens
Assembly: Heterotetramer

Components:
- the complex SHOC1-SPO16-TEX11, meiotic recombination facilitating complex (CPX-26719), 1 copy
- M1AP (Meiosis 1 arrest protein, UniProt Q8TC57)

All protein subunits: C1orf146, M1AP, SHOC1, TEX11
Disease: Spermatogenic failure 48 (SPGF48; [MIM:619108]): An autosomal recessive infertility disorder caused by spermatogenesis defects resulting in non-obstructive azoospermia.; Spermatogenic failure 75 (SPGF75; [619949]): An autosomal recessive disorder characterized by male infertility due to non-obstructive azoospermia resulting from maturation arrest at the spermatocyte stage.; Spermatogenic failure, X-linked, 2 (SPGFX2; [309120]): An infertility disorder caused by spermatogenesis defects. It is characterized by mixed testicular atrophy and azoospermia with meiotic arrest.
Evidence: biological system reconstruction evidence based on inference from background scientific knowledge used in manual assertion (ECO:0005547)
References: PMID 36440627, PMID 30746471, PMID 40374915, PMID 32673564

Complex: M1AP-SHOC1-SPO16-TEX11, male-linked meiotic recombination facilitating complex
Complex Portal accession: CPX-26720
Also called: M1AP-ZIP2-ZIP4-SPO16 complex; M1AP-ZZS complex

Complex promotes crossover formation and meiotic progression in males. Disruption of M1AP leads to a reduced number of recombination intermediates and class I crossover which in turn results in meiotic metaphase I arrest and impairs male fertility; indeed, loss-of-function of any of the complex components leads to meiotic arrest and male infertility.

Properties: M1AP localizes to chromosomal axes in a SPO16‐dependent manner and colocalizes with TEX11. Loss of M1AP does not affect where SHOC1 localizes, but it reduces TEX11’s association with recombination intermediates.

Gene Ontology: recombination nodule (GO:0005713); homologous chromosome pairing at meiosis (GO:0007129); resolution of meiotic recombination intermediates (GO:0000712); recombination hotspot binding (GO:0010844); meiotic DNA double-strand break formation (GO:0042138); spermatogenesis (GO:0007283)